MNXR162719: Sphingomyelin synthase

Reaction: N-(tetracosanoyl)-sphing-4-enine (MNXM1092734) + Phosphatidyl choline(plasmodium,C16:0,C18:0) (MNXM1093826) = Diacylglycerol(plasmodium,C16:0,C18:0) (MNXM1092764) + N-(tetracosanoyl)-sphing-4-enine-1-phosphocholine (MNXM1094130)
Not balanced or not checked.
Compounds:
- N-(tetracosanoyl)-sphing-4-enine (MNXM1092734; biggM:crm_pf_18_1_24_0)
- Phosphatidyl choline(plasmodium,C16:0,C18:0) (MNXM1093826; biggM:pchol_pf_16_0_18_0)
- Diacylglycerol(plasmodium,C16:0,C18:0) (MNXM1092764; biggM:dag_pf_16_0_18_0)
- N-(tetracosanoyl)-sphing-4-enine-1-phosphocholine (MNXM1094130; biggM:sphymyln_pf_18_1_24_0)

The same reaction in each source database:
- BiGG SMSg_18_1_24_0_pchol_16_0_18_0 (Sphingomyelin synthase): N-(tetracosanoyl)-sphing-4-enine-1-phosphocholine + Diacylglycerol(plasmodium,C16:0,C18:0) = Phosphatidyl choline(plasmodium,C16:0,C18:0) + N-(tetracosanoyl)-sphing-4-enine
